RPL4A (SGD:S000000235)
GO-CAM causal activity model. Organism: Saccharomyces cerevisiae S288C.

Annotated activities:
- RPL4A acts in cytoplasmic translation [PMID 11983894]
- RPL4A has structural constituent of ribosome [PMID 11983894]
Other statements:
- RPL4A (part of cytosolic large ribosomal subunit) [PMID 11983894]